MNXR171029: reaction in the MetaNetX namespace

Reaction: reduced [NADPH--hemoprotein reductase] (MNXM1090405) + germacra-1(10),4,11(13)-trien-12-oate (MNXM1830) + O2 (MNXM735438) = oxidized [NADPH--hemoprotein reductase] (MNXM1090406) + 8alpha-hydroxygermacra-1(10),4,11(13)-trien-12-oate (MNXM746741) + H2O (WATER)
Not balanced or not checked.
Compounds:
- reduced [NADPH--hemoprotein reductase] (MNXM1090405; rheaG:11964)
- germacra-1(10),4,11(13)-trien-12-oate (MNXM1830; chebi:61301), C15H21O2, charge -1, SMILES C=C(C(=O)[O-])[C@H]1C/C=C(\C)CC/C=C(\C)CC1
- O2 (MNXM735438; chebi:15379), O2, charge 0, SMILES O=O
- oxidized [NADPH--hemoprotein reductase] (MNXM1090406; rheaG:11965)
- 8alpha-hydroxygermacra-1(10),4,11(13)-trien-12-oate (MNXM746741; chebi:142490), C15H21O3, charge -1, SMILES C=C(C(=O)[O-])[C@H]1C/C=C(\C)CC/C=C(\C)C[C@@H]1O
- H2O (WATER; mnx:WATER), H2O, charge 0, SMILES [H]O[H]

The same reaction in each source database:
- Rhea 58032: germacra-1(10),4,11(13)-trien-12-oate + reduced [NADPH--hemoprotein reductase] + O2 = 8alpha-hydroxygermacra-1(10),4,11(13)-trien-12-oate + oxidized [NADPH--hemoprotein reductase] + H2O + H(+)
